phosphatidylethanolamine biosynthesis I
Organism: Saccharomyces cerevisiae S288C
Type: Gene Ontology causal activity model

Steps, upstream to downstream:
1. CDP-diacylglycerol-serine O-phosphatidyltransferase activity, enabled by CHO1 [GO_REF:0000123]
   CDP-diacylglycerol + L-serine zwitterion => 3-sn-phosphatidyl-L-serine + hydron + cytidine 5'-monophosphate(2-) [GO_REF:0000123]
   occurs in: cytosol [GO_REF:0000123]
   part of: phosphatidylethanolamine biosynthetic process [GO_REF:0000123]
   provides input for step 3 (PSD1 phosphatidylserine decarboxylase activity) [GO_REF:0000123]; step 2 (PSD2 phosphatidylserine decarboxylase activity) [GO_REF:0000123]
2. phosphatidylserine decarboxylase activity, enabled by PSD2 [GO_REF:0000123]
   3-sn-phosphatidyl-L-serine + hydron => carbon dioxide + phosphatidylethanolamine [GO_REF:0000123]
   occurs in: cytosol [GO_REF:0000123]
   part of: phosphatidylethanolamine biosynthetic process [GO_REF:0000123]
3. phosphatidylserine decarboxylase activity, enabled by PSD1 [GO_REF:0000123]
   3-sn-phosphatidyl-L-serine + hydron => phosphatidylethanolamine + carbon dioxide [GO_REF:0000123]
   occurs in: cytosol [GO_REF:0000123]
   part of: phosphatidylethanolamine biosynthetic process [GO_REF:0000123]

Gene products: CHO1, PSD1, PSD2